N(7)-methylguanine-tRNA biosynthesis in Ruminiclostridium cellulolyticum (strain ATCC 35319 / DSM 5812 / JCM 6584 / H10) (Clostridium cellulolyticum)

Class: tRNA modification

Member: tRNA (guanine-N(7)-)-methyltransferase, gene trmB (Ccel_1148), UniProt B8I005, EC 2.1.1.33
  guanosine(46) in tRNA + S-adenosyl-L-methionine = N(7)-methylguanosine(46) in tRNA + S-adenosyl-L-homocysteine [RHEA:42708]
  Evidence for the pathway: by sequence model
